Regulon: XylR regulon
Species: Caulobacter crescentus CB15
Database: CollecTF
Regulator gene: Q9A3Y5

Repressed targets (5):
Operon CC_0823 to CC_0819
  - CC_0823: site TGTTAGCGCTACCA at NC_002696.2:919856-919869, Beta-gal reporter assay, EMSA, Random mutagenesis, PMID 17933895
  - CC_0822
  - CC_0821
  - CC_0820
  - CC_0819
